MNXR180535: Ribonucleoside-diphosphate Reductase

Reaction: ADP + ReThio = Deoxy-ADP + ThioS + H2O
Not balanced or not checked.
Compounds:
- ADP (MNXM40333; chebi:456216), C10H12N5O10P2, charge -3, SMILES NC1=NC=NC2=C1N=CN2[C@@H]1O[C@H](COP(=O)([O-])OP(=O)([O-])[O-])[C@@H](O)[C@H]1O
- ReThio (MNXM681113; seedM:cpd30015)
- Deoxy-ADP (MNXM507645; seedM:cpd29979)
- ThioS (MNXM683601; seedM:cpd30016)
- H2O (WATER; mnx:WATER), H2O, charge 0, SMILES [H]O[H]
EC numbers: 1.17.4.1 (ribonucleoside-diphosphate reductase)

The same reaction in each source database:
- ModelSEED rxn34060 (Ribonucleoside-diphosphate Reductase; JM_Cre_509): ADP + ReThio = H2O + Deoxy-ADP + ThioS
